Organism: Homo sapiens
Source: UniProt family, family

Members (10):
- TRAPPC1, TRAPPC2, TRAPPC2B, TRAPPC2L, TRAPPC3, TRAPPC3L, TRAPPC4, TRAPPC5, TRAPPC6A, TRAPPC6B

Category: TRAPP small subunits